Target: NEIL1
Organism: Homo sapiens
Identifier: Q96FI4
Protein name: Endonuclease 8-like 1

Regulation collected from pathway and interaction resources:
WRN (Bifunctional 3'-5' exonuclease/ATP-dependent helicase WRN) activates NEIL1 [SPIKE, Wang; PMID 17611195, 20346739]
ERCC6 (Chimeric ERCC6-PGBD3 protein) activates NEIL1 [SIGNOR, Wang; PMID 19179336]
ERCC6 (DNA excision repair protein ERCC-6) activates NEIL1 [SIGNOR, Wang; PMID 19179336]
HUWE1 (E3 ubiquitin-protein ligase HUWE1) inhibits NEIL1 [SIGNOR; PMID 27924031]
MAPK8 (Mitogen-activated protein kinase 8) activates NEIL1 [PhosphoSite, REACH, RLIMS-P, SIGNOR, Sparser; PMID 27518429]
PCNA (DNA sliding clamp PCNA) activates NEIL1 [SPIKE, Wang; PMID 18032376]
TRIM26 (Tripartite motif-containing protein 26) inhibits NEIL1 [SIGNOR; PMID 27924031]
JUN (Transcription factor Jun) induces transcription of NEIL1 [TRRUST, DoRothEA confidence D; PMID 16118226]
Phosphorylation at Ser61 by MAPK8 [PhosphoSite, REACH, SIGNOR, Sparser; PMID 27518429]
Phosphorylation at Ser207 by MAPK8 [PhosphoSite, REACH, SIGNOR, Sparser; PMID 27518429]
Phosphorylation at Ser306 by MAPK8 [PhosphoSite, REACH, RLIMS-P, SIGNOR, Sparser; PMID 27518429]
Binding partners, no direction known: FEN1 [SPIKE; PMID 18662981]; LIG3 [HINT, Lit-BM-17, SPIKE; PMID 15260972, 33961781, 16189514]; POLB [SPIKE; PMID 15260972]; RPA1+RPA2+RPA3 [SPIKE; PMID 20338831]; XRCC1 [HINT, HPRD, SPIKE; PMID 15260972, 33961781, 16713569]

Intercellular roles and location: intracellular